enabled by PPH21 Scer
GO-CAM causal activity model. Organism: Saccharomyces cerevisiae S288C.

Activities:
1. activity of PPH21 [genetic interaction: PMID 12820961]
   is causally upstream of or within regulation of TORC1 signaling [genetic interaction: PMID 12820961]

Gene products: PPH21